# Phendimetrazine hydrochloride
KEGG drug D08348
Also called: Antapentan (TN)

Properties:
Formula: C12H17NO. HCl
Exact mass: 227.1077
Mol weight: 227.73

Efficacy:
Appetite suppressant (systemic), Stimulant (central)

Targets:
SLC6A2 (NAT1)

Pathways of the targets:
Synaptic vesicle cycle (hsa04721)

Class:
Neuropsychiatric agent
DG03085  Selective norepinephrine reuptake inhibitor (NRI)
Gastrointestinal agent
DG01705  Anoretic
DG01704  Phenethylamine anorexic

Classification:
Drug groups > Neuropsychiatric agent > DG03085  Selective norepinephrine reuptake inhibitor (NRI) > DG01537  Phendimetrazine
Drug groups > Gastrointestinal agent > DG01705  Anoretic > DG01704  Phenethylamine anorexic > DG01537  Phendimetrazine
Target-based classification of drugs > Transporters > Solute carrier family > SLC6 > SLC6A2 (NAT1)

Comment:
Morpholine derivative
Chemical structure group: DG01537
Product (DG01537): D02080<US>

Cross-references:
CAS: 7635-51-0
PubChem: 96025035
LigandBox: D08348
